# 9-cis-Retinol + NADP+ <=> 9-cis-Retinal + NADPH + H+
KEGG reaction R08383

Equation:
9-cis-Retinol + NADP+ <=> 9-cis-Retinal + NADPH + H+

Compounds:
- NADPH (C00005, C21H30N7O17P3)
- NADP+ (C00006, C21H29N7O17P3)
- H+ (C00080, H)
- 9-cis-Retinal (C16681, C20H28O)
- 9-cis-Retinol (C16682, C20H30O)

Substrate-product pairs:
- NADPH / NADP+ (RC00001)
- 9-cis-Retinal / 9-cis-Retinol (RC00649)

Pathways:
- Retinol metabolism (map00830)
- Metabolic pathways (map01100)

Enzymes:
- (EC 1.1.1.-)

Orthologs:
- dehydrogenase/reductase SDR family member 4 (DHRS4, K11147): human DHRS4, DHRS4L1; Arabidopsis IBR1
- dehydrogenase/reductase SDR family member 4-like protein 2 (DHRS4L2, K11148): human DHRS4L2
- retinol dehydrogenase 11 (RDH11, K11152): human RDH11
- retinol dehydrogenase 12 (RDH12, K11153): human RDH12

Cross-references:
- RHEA: 54919
